Pathway figure: Metabolic Stress and Mitochondrial Dysfunction in Ataxia-Telangiectasia
Paper: Metabolic Stress and Mitochondrial Dysfunction in Ataxia-Telangiectasia. Goutham Narayanan Subramanian, et al. Antioxidants (Basel). 2022 Apr;11(4):653. PMC9032508, F2
Candidate Homo sapiens genes, from OCR of the figure and alias matching: ATM, HIF1A, TSC2
Candidate Mus musculus genes, from OCR of the figure and alias matching: Atm, Hif1a, Tsc2

Caption: ATM is activated in response to oxidative stress caused by the increased production of reactive oxygen species (ROS). This activation is independent of the DNA damage signaling pathway and signals via AMPK, p53 or mTORC, which may culminate in either of the following: cell cycle arrest, autophagy and senescence or even apoptosis in the case of severe DNA damage.
